An enzyme

[Reaction]
- a sphingoid base 1-phosphate + H2O = a sphingoid base + phosphate

[Reactions in KEGG]
- Sphingoid base 1-phosphate + H2O <=> Sphingoid base + Orthophosphate (R13685)

[Substrates]
- sphingoid base 1-phosphate; H2O

[Products]
- sphingoid base; phosphate

[Pathways]
- Sphingolipid metabolism (ec00600)

Name of this enzyme: sphingoid-base-1-phosphate phosphatase
EC 3.1.3.114
Class: Hydrolases > Acting on ester bonds > Phosphoric-monoester hydrolases
Systematic name: sphingoid base 1-phosphate phosphohydrolase
Also called: S1P phosphatase; sphingosine-1-phosphate phosphatase; long-chain base-1-phosphate phosphatase; dihydrosphingosine-1-phosphate phosphatase; LCB3 (gene name); YSR3 (gene name); SGPP1 (gene name); SGPP2 (gene name)

[Comment]
- The enzyme specifically dephosphorylates long-chain sphingoid base phosphates such as sphingosine 1-phosphate, sphinganine 1-phosphate, and phytosphingosine 1-phosphate. It does not act on ceramide 1-phosphate, lysophosphatidic acids, or phosphatidic acids. cf. EC 3.1.3.4, phosphatidate phosphatase, EC 3.1.3.106, 2-lysophosphatidate phosphatase, and EC 3.1.3.113, phospholipid phosphatase.

[Orthologs]
- phospholipid phosphatase (PLPP1_2_3, K01080): human PLPP1, PLPP2, PLPP3
- dihydrosphingosine 1-phosphate phosphatase (LCB3, YSR3, K23451): budding yeast LCB3, YSR3
- sphingosine-1-phosphate phosphotase 2 (SGPP2, K04717): human SGPP2
- sphingosine-1-phosphate phosphatase 1 (SGPP1, K04716): human SGPP1

[History]
- EC 3.1.3.114 created 2026

[References]
- Mandala SM et al. Sphingoid base 1-phosphate phosphatase: a key regulator of sphingolipid metabolism and stress response. Proc Natl Acad Sci U S A 95:150-5 (1998) PMID:9419344
- Mao C et al. The dihydrosphingosine-1-phosphate phosphatases of Saccharomyces cerevisiae are important regulators of cell proliferation and heat stress responses. Biochem J 342 Pt 3:667-75 (1999) PMID:10477278
- Ogawa C et al. Identification and characterization of a novel human sphingosine-1-phosphate phosphohydrolase, hSPP2. J Biol Chem 278:1268-72 (2003) PMID:12411432
- Giussani P et al. Sphingosine-1-phosphate phosphohydrolase regulates endoplasmic reticulum-to-golgi trafficking of ceramide. Mol Cell Biol 26:5055-69 (2006) PMID:16782891
